Caption: The TCR signaling pathways generated by GenMAPP. The map-based pathway was made using the GenMAPP software package. A total of 4004 Mus musculus homologs were used to create the GenMAPP. Mus musculus homologs were identified by searching the 8216 unigenes against the zebrafish RefSeq data downloaded from the UCSC website and then the database of HomoloGene at the NCBI. Red indicates significantly increased expression; pink, not remarkably increased expression; blue, significantly decreased expression; cyan, not remarkably decreased expression; and gray, unchanged expression. White denotes genes that were not identified in the expression profile analysis.
Paper: Transcriptome and expression profiling analysis revealed changes of multiple signaling pathways involved in immunity in the large yellow croaker during Aeromonas hydrophila infection. Yinnan Mu, et al. BMC Genomics. 2010;11:506-506. PMC2997002, F4
Pathway figure: The TCR signaling pathways generated by GenMAPP
